Ortholog: tRNA modification GTPase
KEGG ortholog K03650
Symbol: mnmE, trmE, MSS1
EC: 3.6.-.-

Reactions catalysed:
- tRNA containing 2-thiouridine + Glycine + Folinic acid + Reduced acceptor <=> tRNA containing 5-carboxymethylaminomethyl-2-thiouridine + Tetrahydrofolate + Acceptor + H2O (R08701)

Diseases:
- Combined oxidative phosphorylation deficiency (H00891)

Functional classification:
- KEGG Orthology (KO) > Brite Hierarchies > Protein families: genetic information processing > Transfer RNA biogenesis
- Transfer RNA biogenesis > Eukaryotic type > tRNA modification factors > Other tRNA modification factors
- Transfer RNA biogenesis > Prokaryotic type > tRNA modification factors > Methyltransferases

Genes in model organisms:
- Homo sapiens (human): GTPBP3
- Mus musculus (house mouse): Gtpbp3
- Drosophila melanogaster (fruit fly): CG18528
- Caenorhabditis elegans (nematode): mtcu-1
- Saccharomyces cerevisiae (budding yeast): MSS1
- Arabidopsis thaliana (thale cress): AT1G78010
- Escherichia coli K-12 MG1655: mnmE
- Bacillus subtilis subsp. subtilis 168: trmE
- Rattus norvegicus (rat): Gtpbp3
- Danio rerio (zebrafish): gtpbp3
- Schizosaccharomyces pombe (fission yeast): mss1
- Oryza sativa japonica (Japanese rice): 4345533
- Pseudomonas aeruginosa PAO1: PA5567
- Synechocystis sp. PCC 6803: thdF

Cross-references:
- COG: COG0486

References:
- Scrima A and Wittinghofer A. Dimerisation-dependent GTPase reaction of MnmE: how potassium acts as GTPase-activating element. EMBO J 25:2940-51 (2006) doi:10.1038/sj.emboj.7601171
- Li X and Guan MX. A human mitochondrial GTP binding protein related to tRNA modification may modulate phenotypic expression of the deafness-associated mitochondrial 12S rRNA mutation. Mol Cell Biol 22:7701-11 (2002) doi:10.1128/MCB.22.21.7701-7711.2002
